MNXR119237: reaction in the MetaNetX namespace

Reaction: 1-aminocyclohexa-3,5-diene-1,2-diol (MNXM6868) = NH4(+) (MNXM729302) + catechol (MNXM731896)
Mass and charge balanced.
Compounds:
- 1-aminocyclohexa-3,5-diene-1,2-diol (MNXM6868; metacycM:CPD-12469), C6H10NO2, charge 1, SMILES [NH3+]C1(O)C=CC=CC1O
- NH4(+) (MNXM729302; chebi:28938), H4N, charge 1, SMILES [H][N+]([H])([H])[H]
- catechol (MNXM731896; chebi:18135), C6H6O2, charge 0, SMILES OC1=CC=CC=C1O

The same reaction in each source database:
- MetaCyc RXN-15248: 1-aminocyclohexa-3,5-diene-1,2-diol => catechol + ammonium
- ModelSEED rxn46237: 1-aminocyclohexa-3,5-diene-1,2-diol = NH3 + Catechol
